MNXR152938: AKO

Reaction: FADH2 (MNXM1105762) + CO2 (MNXM13) + 2 H(+) (MNXM1) + succinate (MNXM25) = FAD (MNXM1364149) + 2-oxoglutarate (MNXM1368744) + H2O (WATER)
Mass and charge balanced.
Compounds:
- FADH2 (MNXM1105762; chebi:58307), C27H33N9O15P2, charge -2, SMILES CC1=CC2=C(C=C1C)N(C[C@H](O)[C@H](O)[C@H](O)COP(=O)([O-])OP(=O)([O-])OC[C@H]1O[C@@H](N3C=NC4=C3N=CN=C4N)[C@H](O)[C@@H]1O)C1=C(N2)C(=O)NC(=O)N1
- CO2 (MNXM13; chebi:16526), CO2, charge 0, SMILES O=C=O
- H(+) (MNXM1; mnx:PROTON), H, charge 1, SMILES [H+]
- succinate (MNXM25; chebi:30031), C4H4O4, charge -2, SMILES O=C([O-])CCC(=O)[O-]
- FAD (MNXM1364149; chebi:57692), C27H33N9O15P2, charge 0, SMILES CC1=CC2=C(C=C1C)N(C[C@H](O)[C@H](O)[C@H](O)COP(=O)(O)OP(=O)(O)OC[C@H]1O[C@@H](N3C=NC4=C3N=CN=C4N)[C@H](O)[C@@H]1O)C1=NC(=O)NC(=O)C1=N2
- 2-oxoglutarate (MNXM1368744; chebi:16810), C5H4O5, charge -2, SMILES O=C([O-])CCC(=O)C(=O)[O-]
- H2O (WATER; mnx:WATER), H2O, charge 0, SMILES [H]O[H]

The same reaction in each source database:
- BiGG AKO: CO2 CO2 + Flavin adenine dinucleotide reduced + Succinate = 2-Oxoglutarate + Flavin adenine dinucleotide oxidized + H2O H2O
- ModelSEED rxn11004 (AKO; a-ketoglutarateoxidase): H2O + FAD + 2-Oxoglutarate = CO2 + Succinate + FADH2
